PACAP stimulation of PRL promoter activity via PAC1 receptor
Grass Carp Prolactin Gene: Structural Characterization and Signal Transduction for PACAP-induced Prolactin Promoter Activity. Chengyuan Lin, et al. Sci Rep. 2018;8:4655. PMC5854708, F10

Summary of the signaling pathways involved in PACAP stimulation of PRL promoter activity in αT3-1 Cells via PAC1 receptor. In αT3-1 cells, PACAP stimulate PRL promoter activity through PAC1 receptor. PACAP induction of grass carp promoter activity was mediated by AC/cAMP/PKA pathway, with a crosstalk to the CaM/CaM K-II cascade via VSCC activation and [Ca2+]e entry. Intracellular Ca2+ release followed by PLC/IP3 activation also mediates the regulation of CaM/CaM K-II on PRL gene transcription. Moreover, PI3K/Akt and p70S6K signaling was involved in the post-receptor signaling of PACAP induction of PRL gene transcription. These signaling cascades triggered by PACAP stimulation could induce PRL promoter activation via the transcription factor CREB.

Text mining of the figure suggests these Mus musculus genes: ac, Mtor, Prl
